MNXR155483: Diacylglycerol acylhydrolase (22:6(4Z,7Z,10Z,13Z,16Z,19Z)/18:2(9Z,12Z))

Reaction: 1,2-Diacyl-sn-glycerol(22:6(4Z,7Z,10Z,13Z,16Z,19Z)/18:2(9Z,12Z)) + H2O = 1-acylglycerol (22:6(4Z,7Z,10Z,13Z,16Z,19Z)) + (9Z,12Z)-octadecadienoate
Not balanced or not checked.
Compounds:
- 1,2-Diacyl-sn-glycerol(22:6(4Z,7Z,10Z,13Z,16Z,19Z)/18:2(9Z,12Z)) (MNXM1091581; biggM:12dgr226n3182n6)
- H2O (WATER; mnx:WATER), H2O, charge 0, SMILES [H]O[H]
- 1-acylglycerol (22:6(4Z,7Z,10Z,13Z,16Z,19Z)) (MNXM1093337; biggM:mag226n3)
- (9Z,12Z)-octadecadienoate (MNXM1108069; chebi:30245), C18H31O2, charge -1, SMILES CCCCC/C=C\C/C=C\CCCCCCCC(=O)[O-]

The same reaction in each source database:
- BiGG DAGAH_DHA_LNA_c (Diacylglycerol acylhydrolase (22:6(4Z,7Z,10Z,13Z,16Z,19Z)/18:2(9Z,12Z))): H+ + Linoleic acid (all cis C18:2) n-6 + 1-acylglycerol (22:6(4Z,7Z,10Z,13Z,16Z,19Z)) = H2O H2O + 1,2-Diacyl-sn-glycerol(22:6(4Z,7Z,10Z,13Z,16Z,19Z)/18:2(9Z,12Z))
